# Prefumagillin <=> Fumagillin
KEGG reaction R13147

## Equation
Prefumagillin <=> Fumagillin

## Compounds
Fumagillin (C09668, C26H34O7)
Prefumagillin (C22650, C28H38O5)

## Pathways
Biosynthesis of various antibiotics (map00998)
Metabolic pathways (map01100)
Biosynthesis of secondary metabolites (map01110)

## Modules
Fumagillin biosynthesis, farnesyl-PP => fumagillin (M00969)

## Orthologs
fumagillin biosynthesis monooxygenase (AF470, K22575)

## Comment
unclear reaction

## References
Guruceaga X et al. Fumagillin, a Mycotoxin of Aspergillus fumigatus: Biosynthesis, Biological Activities, Detection, and Applications. Toxins (Basel) 12:7 (2019) PMID:31861936
